Alanine and Aspartate Metabolism in an organism that the file does not name
Subsystem of OptFlux repository model iCA1273, a genome-scale metabolic model of an organism that the file does not name. It holds 10 reactions and 11 genes.

reaction | equation | compartment | EC | gene rule | PMID
ALAR: alanine racemase | L Alanine <=> D Alanine | cytosol | 5.1.1.1 | ECW_m4418 or ECW_m1275 | -
DAAD: D Amino acid dehydrogenase | D Alanine + FAD + H2O => FADH2 + Ammonium + Pyruvate | cytosol | 1.4.99.1 | ECW_m1274 | -
ALATA_L: L alanine transaminase | 2 Oxoglutarate + L Alanine <=> L Glutamate + Pyruvate | cytosol | 2.6.1.2 | - | -
ASPTA: aspartate transaminase | 2 Oxoglutarate + L Aspartate <=> L Glutamate + Oxaloacetate | cytosol | 2.6.1.1 | ECW_m1038 | -
ASNNpp: L asparaginase | L Asparagine + H2O => L Aspartate + Ammonium | periplasm | 3.5.1.1, 3.5.1.38, 3.5.5.4 | ECW_m3215 | -
VPAMT: Valine pyruvate aminotransferase | 3 Methyl 2 oxobutanoate + L Alanine => Pyruvate + L Valine | cytosol | - | ECW_m3846 | -
ASNN: L asparaginase | L Asparagine + H2O => L Aspartate + Ammonium | cytosol | 3.5.1.1, 3.5.1.38, 3.5.5.4 | ECW_m1936 or ECW_m0886 | -
ASNS1: asparagine synthase glutamine hydrolysing | L Aspartate + ATP + L Glutamine + H2O => AMP + L Asparagine + L Glutamate + H+ + Diphosphate | cytosol | 6.3.5.4 | ECW_m0725 | -
ASNS2: asparagine synthetase | L Aspartate + ATP + Ammonium => AMP + L Asparagine + H+ + Diphosphate | cytosol | 6.3.1.1, 6.3.5.4 | ECW_m4047 | -
ASPT: L aspartase | L Aspartate => Fumarate + Ammonium | cytosol | 4.3.1.1 | ECW_m4500 | -

Genes: ECW_m4418, ECW_m1275, ECW_m1936, ECW_m0886, ECW_m3215, ECW_m0725, ECW_m4047, ECW_m4500, ECW_m1038, ECW_m1274, ECW_m3846